Intracellular Signalling Through Adenosine Receptor A2b and Adenosine
Source: PathBank, through Pathway Commons. Organism: Homo sapiens.
The pairs below are inferred automatically from reactions and complexes. Any citations are for those, not for the pair itself.

Relations between its molecules:
- ADCY2 changes the state of PRKAR1A, PRKAR1B, PRKAR2A, PRKAR2B [PMID 1677768, 2001286, 2114169, 3104109, 6328915, 7589461 and 23 more].
- GNAS changes the state of PRKAR1A, PRKAR1B [PMID 1677768, 2001286, 2114169, 3104109, 6328915, 7589461 and 26 more]; PRKAR2A, PRKAR2B [PMID 1677768, 2001286, 2114169, 3104109, 6328915, 7589461 and 23 more].
- ATP is consumed under control of ADCY2 [PMID 7814360, 12834807, 14734786]; GNAS.
- ATP is used to produce 3',5'-cyclic AMP [PMID 6285339, 7814360, 12724328, 12834807, 14734786, 15521361]; diphosphate(4-).
- ADCY2 controls production of 3',5'-cyclic AMP [PMID 7814360, 12834807, 14734786]; diphosphate(4-).
- GNAS controls production of 3',5'-cyclic AMP [PMID 11895442, 12724320, 15598656]; diphosphate(4-).
- Each of MAPK1, MAPK11, MAPK8, PPP1CA, PRKACB controls production of phosphate(3-).
- Each of ADORA2A, ADORA2B controls transport of the chemical adenosine.
- PRKACB controls transport of the chemical 3',5'-cyclic AMP.
- Found in complexes with one another: GNAS, GNB1, GNGT1 [PMID 9739091, 15782186, 25733868].

Genes (15): ADCY2, ADORA2A, ADORA2B, GNAS, GNB1, GNGT1, MAPK1, MAPK11, MAPK8, PPP1CA, PRKACB, PRKAR1A, PRKAR1B, PRKAR2A, PRKAR2B
Small molecules (5): 3',5'-cyclic AMP; ATP; adenosine; diphosphate(4-); phosphate(3-)